# Ibuzatrelvir (USAN)
KEGG drug D12726

[Properties]
* Formula: C21H30F3N5O5
* Exact mass: 489.2199
* Mol weight: 489.49

[Efficacy]
* Antiviral

[Targets]
* SARS coronavirus 3C-like proteinase

[Pathways of the targets]
* Viral genome structure (ko03230)
* Virion - Coronavirus (ko03262)
* Coronavirus disease (ko05171)

[Class]
* Antiviral
* DG03174  Anti-SARS-CoV-2 agent
* DG03347  COVID 3CL protease inhibitor

[Classification]
* Drug groups > Antiviral > DG03174  Anti-SARS-CoV-2 agent > DG03347  COVID 3CL protease inhibitor
* Antimicrobials > Antivirals > Polyprotein cleavage inhibitor > SARS-CoV 3C protease inhibitor

[Comment]
* Treatment of COVID-19

[Cross-references]
* CAS: 2755812-39-4
* PubChem: 497621139
